Regulated entity: HIP1R
Type: protein
Organism: Homo sapiens
Identifier: O75146
Protein name: Huntingtin-interacting protein 1-related protein

Curated causal relations that act on it:
FOXP1 (Forkhead box protein P1) represses the expression of HIP1R by transcriptional regulation (indirect).
  Evidence (PMID 23884370; Homo sapiens, lymphoma cell): Hip1r was confirmed as a direct foxp1 target / hip1r repression by foxp1